Pathway figure: LPS up-regulates the PhT2 signaling pathway
Paper: Expression and Regulation of the Proton-Coupled Oligopeptide Transporter PhT2 by LPS in Macrophages and Mouse Spleen. Yuqing Wang, et al. Mol Pharm. 2014 Jun 2;11(6):1880-1888. PMC4051248, Figure 9
Possible Homo sapiens genes, matched automatically to the figure's text: CD14, TLR4, MYD88, TIRAP

Caption: LPS up-regulates the PhT2 signaling pathway. LPS is specifically recognized by Toll-like receptor 4 (TLR4) on the membrane to form a complex consisting of CD14, TLR4, and MD2, which signals TIRAP-MyD88 adaptors to activate NF-κB and up-regulate the expression of inflammatory cytokines and PhT2. The LPS complex is also endocytosed through one or more dynamin-dependent pathways. In endosomes, a second phase of TRAM-TRIF-mediated signaling is initiated, which leads to further NF-κB signaling and the production of inflammatory cytokines and PhT2. Endosomes are fused with lysosomes for degradation of the LPS complex, which utilizes transporters on the lysosomal membrane to help antigen presentation.
